Organism: Homo sapiens
Source: CellPhoneDB, secreted class

Members (63):
- ADCYAP1, ADIPOQ, ADM, ADM2, APELA, APLN, AVP, CALCA, CALCB, CCK, CGA, CGB1, CGB2, CGB8, CORT, CRH, EPO, FBN1, FSHB, GAL, GALP, GAST, GCG, GH1, GH2, GHRL, GIP, GNRH1, GNRH2, GPHA2, GPHB5, IAPP, INS, INSL3, INSL5, KL, LHB, MLN, NPPA, OXT, PMCH, POMC, PPY, PRL, PRLH, PTH, PTHLH, PYY, RLN1, RLN2
- RLN3, SCT, SPX, SST, TG, TRH, TSHB, UCN, UCN2, UCN3, UTS2, UTS2B, VIP

Category: hormone